microRNA: hsa-miR-542-5p
Species: Homo sapiens
Database: DIANA-TarBase

Experimentally supported targets (36):
ADNP AKIRIN2 ARFGEF2 ASH1L CDH11 CSNK2A2 DPP9 DTL FN1 GAPDH GAPVD1 GRAMD1A GRN HIC1 HIPK3 ITGB1 KDM2A KIF18B KIF5B LDHA MAGED1 PATL1 PEDS1-UBE2V1 PGPEP1 PPP1R12C
PRPF19 PSMD3 RHOBTB3 RNF115 RNF24 RP5-850E9.3 SERPINB7 SMURF2 XRCC1 XRCC5 ZNF367
